Organism: Haemophilus influenzae (strain ATCC 51907 / DSM 11121 / KW20 / Rd)

Sub-pathway: D-glyceraldehyde 3-phosphate and pyruvate from 2-dehydro-3-deoxy-D-gluconate
Step 1 of 2: 2-dehydro-3-deoxygluconokinase, gene kdgK (HI_0049), UniProt P44482, EC 2.7.1.45
  2-dehydro-3-deoxy-D-gluconate + ATP = 2-dehydro-3-deoxy-6-phospho-D-gluconate + ADP + H(+) [RHEA:14797]
  Function: Catalyzes the phosphorylation of 2-keto-3-deoxygluconate (KDG) to produce 2-keto-3-deoxy-6-phosphogluconate (KDPG).
Step 2 of 2: 2-dehydro-3-deoxy-phosphogluconate aldolase, gene eda (HI_0047), UniProt P44480, EC 4.1.2.14
  2-dehydro-3-deoxy-6-phospho-D-gluconate = D-glyceraldehyde 3-phosphate + pyruvate [RHEA:17089]
  Location: Cytoplasm

Pathway: 2-dehydro-3-deoxy-D-gluconate degradation (carbohydrate acid metabolism) in Haemophilus influenzae (strain ATCC 51907 / DSM 11121 / KW20 / Rd).
